Pathway: N(7)-methylguanine-tRNA biosynthesis
Organism: Deinococcus radiodurans (strain ATCC 13939 / DSM 20539 / JCM 16871 / CCUG 27074 / LMG 4051 / NBRC 15346 / NCIMB 9279 / VKM B-1422 / R1)

Class: tRNA modification

Member: tRNA (guanine-N(7)-)-methyltransferase, gene trmB (DR_1680), UniProt Q9RTS6, EC 2.1.1.33
  guanosine(46) in tRNA + S-adenosyl-L-methionine = N(7)-methylguanosine(46) in tRNA + S-adenosyl-L-homocysteine [RHEA:42708]
  Function: Catalyzes the formation of N(7)-methylguanine at position 46 (m7G46) in tRNA.
  Evidence for the pathway: by sequence model
